SynGO synapse annotation of Ppfia2
GO-CAM causal activity model. Organism: Rattus norvegicus.
Rationale: Figure 6, S4: immunofluorescence imaging of overexpressed liprin-α2 (PPFIA2) in hippocampal neurons showed enrichment in dendritic spines and strong co-localization with PSD marker proteins PSD95 (DLG4) and Homer. For liprin-α, the N-terminal part (1-735) is required for the synaptic localization (Figure S4B). Further, liprin-α2 pulldowns suggested interaction with various PSD proteins (as well as presynaptic active zone constituents).. Experimental description: M&M: "Female pregnant Wister rats were obtained from Janvier Laboratories. Hippocampal neurons were obtained from embryos of both genders at the embryonic day 18 (E18) stage of development."

Annotated activities:
1. activity of Ppfia2 [PMID 30021165]
   occurs in: postsynaptic density (part of glutamatergic synapse (part of hippocampal formation)) [PMID 30021165]

Gene products: Ppfia2